Regulon: ydaO-yuaA regulon
Species: Clostridium beijerincki NCIMB 8052
Database: RegPrecise 3
Biological process: Cell wall metabolism; Osmotic stress response
Regulator family: RF00379
Regulog: ydaO-yuaA - Clostridiaceae
Regulator type: RNA regulatory element
Size: 3 genes in 2 operons
Method: comparative genomics reconstruction; positions are relative to the first gene's start codon

Regulated operons:
Operon COG1246
  Element: GATATATGTAACGCT... at -337 (score 97)
  COG1246 (Cbei_1453): N-acetylglutamate synthase and related acetyltransferases
Operon dapB-COG1246
  Element: TAATTATAACGCTGA... at -249 (score 98.8)
  dapB (Cbei_2934): Dihydrodipicolinate reductase (EC 1.3.1.26)
  COG1246 (Cbei_2936): N-acetylglutamate synthase and related acetyltransferases
